Target: IRF7
Organism: Homo sapiens
Identifier: Q92985
Protein name: Interferon regulatory factor 7

Regulation collected from pathway and interaction resources:
IKBKE (Inhibitor of nuclear factor kappa-B kinase subunit epsilon) activates IRF7 [HINT, KEGG, Macrophage, PhosphoSite, SIGNOR, SPIKE, Sparser, Wang, dbPTM, iPTMnet; PMID 12702806, 15367631, 19153231, 12692549, 15210742, 16127453, 16199137, 16625202, 16914100, 17706453, 9786932, 10893229, 25225665, 22787218, 16380379]
TBK1 (Serine/threonine-protein kinase TBK1) activates IRF7 [HINT, InnateDB, KEGG, Lit-BM-17, Macrophage, PhosphoSite, SIGNOR, SPIKE, Sparser, Wang, dbPTM, iPTMnet; PMID 15367631, 17599067, 12692549, 12702806, 15210742, 16127453, 16199137, 16625202, 16914100, 17706453, 9786932, 22787218, 16380379]
TRAF6 (TNF receptor-associated factor 6) activates IRF7 [BioGRID, HINT, HPRD, InnateDB, KEGG, SIGNOR, Wang; PMID 22095711, 30927622, 37125923, 15361868, 18710948, 21743479, 29202128]
IRAK1 (Interleukin-1 receptor-associated kinase 1) activates IRF7 [HINT, HPRD, InnateDB, KEGG, Lit-BM-17, PhosphoPoint, SIGNOR, SPIKE, Wang; PMID 15767370, 21903422, 17457343]
MAVS (Mitochondrial antiviral-signaling protein) inhibits IRF7 [HPRD, InnateDB, Macrophage; PMID 16153868, 17020950]
TRIM21 (E3 ubiquitin-protein ligase TRIM21) inhibits IRF7 [BioGRID, HINT, InnateDB, SIGNOR; PMID 20668674, 18641315]
CHUK (Inhibitor of nuclear factor kappa-B kinase subunit alpha) activates IRF7 [KEGG, SIGNOR, Wang; PMID 16612387]
DHX58 (ATP-dependent RNA helicase DHX58) inhibits IRF7 [Macrophage; PMID 17020950]
KAT2A (Histone acetyltransferase KAT2A) acts on IRF7 [HPRD, HPRD-phos, dbPTM; PMID 12374802]
KAT2B (Histone acetyltransferase KAT2B) acts on IRF7 [HPRD, HPRD-phos, dbPTM; PMID 12374802]
UBE2I (SUMO-conjugating enzyme UBC9) inhibits IRF7 [SIGNOR; PMID 22951831]
Signalling regulators without a cited paper, each acts on IRF7: BMPR1B, TGFBR1 [PhosphoPoint]
Signalling regulators without a cited paper, each activates IRF7: IBSP [KEGG]; IKBKE+TBK1, IRAK1+IRAK4 [KEGG-MEDICUS]; IKBKG, TLR7 [Wang]; SPP1 [KEGG, Wang]
STAT1 (Signal transducer and activator of transcription 1-alpha/beta) induces transcription of IRF7 [DoRothEA-A, ExTRI, FANTOM4, GEREDB, HOCOMOCO, JASPAR, KEGG, NTNU.Curated, ORegAnno, PAZAR, RegNetwork, SIGNOR, TFactS, TRED, TRRUST, DoRothEA confidence A; PMID 11877397, 12768031, 15664995, 15767254, 16628196, 22252317, 22951020]
IRF3 (Interferon regulatory factor 3) induces transcription of IRF7 [ARACNe-GTEx, FANTOM4, GEREDB, JASPAR, TRRUST, DoRothEA confidence A; PMID 15367631, 15664995, 20483755]
NFKB1 (Nuclear factor NF-kappa-B p105 subunit) induces transcription of IRF7 [DoRothEA-A, FANTOM4, HTRI, HTRIdb, TFactS, TRRUST, DoRothEA confidence A; PMID 11877397, 15265881, 16982926]
RELA (Transcription factor p65) induces transcription of IRF7 [ARACNe-GTEx, DoRothEA-A, FANTOM4, HTRI, HTRIdb, JASPAR, TRRUST, DoRothEA confidence A; PMID 11877397, 15265881, 16982926]
IRF9 (Interferon regulatory factor 9) induces transcription of IRF7 [ARACNe-GTEx, FANTOM4, HOCOMOCO, JASPAR, KEGG, TFactS, DoRothEA confidence A; PMID 12768031, 10924517]
STAT2 (Signal transducer and activator of transcription 2) induces transcription of IRF7 [ENCODE-proximal, FANTOM4, HOCOMOCO, KEGG, ReMap, RegNetwork, TFactS, TRED, DoRothEA confidence A; PMID 12768031, 10924517]
ATF4 (Cyclic AMP-dependent transcription factor ATF-4) represses transcription of IRF7 [TRRUST, DoRothEA confidence D; PMID 21148039]
BRCA1 (Breast cancer type 1 susceptibility protein) induces transcription of IRF7 [TRRUST; PMID 17374731]
CREB1 (Cyclic AMP-responsive element-binding protein 1) induces transcription of IRF7 [TFactS; PMID 14973073]
FOXO3 (Forkhead box protein O3) induces transcription of IRF7 [ExTRI, NTNU.Curated; PMID 22982991]
KAT2B (Histone acetyltransferase KAT2B) represses transcription of IRF7 [TRRUST; PMID 12374802]
PITX1 (Pituitary homeobox 1) represses transcription of IRF7 [TRRUST, DoRothEA confidence D; PMID 12242290]
SPIB (Transcription factor Spi-B) represses transcription of IRF7 [HOCOMOCO, TRRUST, DoRothEA confidence A; PMID 22698399]
TNFAIP3 (Tumor necrosis factor alpha-induced protein 3) represses transcription of IRF7 [TRRUST; PMID 20392859]
YY1 (Transcriptional repressor protein YY1) induces transcription of IRF7 [TRRUST, DoRothEA confidence D; PMID 22065573]
Transcription factors without a cited paper, each induces transcription of IRF7: IRF9+STAT1+STAT2 [KEGG-MEDICUS]
Acetylation at Lys92 by KAT2A [HPRD, dbPTM; PMID 12374802]; KAT2B [HPRD, dbPTM; PMID 12374802]
Acetylation at Lys105 by KAT2A [HPRD; PMID 12374802]; KAT2B [HPRD; PMID 12374802]
Sumoylation at Lys452 by UBE2I [SIGNOR; PMID 22951831]
Phosphorylation at Ser471 by IKBKE [PhosphoSite, SIGNOR; PMID 10893229]; TBK1 [PhosphoSite]
Phosphorylation at Ser472 by IKBKE [PhosphoSite, SIGNOR; PMID 10893229]; TBK1 [PhosphoSite]
Phosphorylation at Ser477 by TBK1 [PhosphoSite, Sparser, dbPTM; PMID 22787218, 15367631]; IKBKE [PhosphoSite, Sparser, dbPTM; PMID 22787218, 15367631]
Phosphorylation at Ser479 by TBK1 [PhosphoSite, SIGNOR, Sparser, dbPTM; PMID 22787218, 15367631]; IKBKE [PhosphoSite, SIGNOR, Sparser, dbPTM; PMID 22787218, 15367631]
Phosphorylation at Ser484 by TBK1 [PhosphoSite]; IKBKE [PhosphoSite]
Phosphorylation at Ser485 by TBK1 [PhosphoSite]; IKBKE [PhosphoSite]
Phosphorylation at Ser490 by TBK1 [PhosphoSite]; IKBKE [PhosphoSite]
Phosphorylation at Ser492 by TBK1 [PhosphoSite]; IKBKE [PhosphoSite]
Binding partners, no direction known: CREBBP [HPRD, InnateDB; PMID 12604599]; EP300 [HPRD, InnateDB; PMID 12604599]; IFNE [KEGG]; IFNK [KEGG]; IFNW1 [KEGG]; IRF5 [InnateDB, Macrophage; PMID 12600985, 16140744]; IRF7 [ELM, HINT, InnateDB; PMID 10893229, 15743772, 11162841, 15664995, 18617992, 30833792]; MYD88 [BioGRID, HINT, HPRD, InnateDB, Lit-BM-17; PMID 16484229, 15361868, 17018642, 18924132]; PIAS4 [HPRD, InnateDB, SPIKE; PMID 15251447]; SMAD3 [InnateDB, Wang; PMID 14729983]; SMAD4 [InnateDB, Wang; PMID 14729983]; TANK [InnateDB, Lit-BM-17; PMID 17823124]; TICAM1 [HPRD, InnateDB; PMID 14739303]; TRMT61B [HINT, InnateDB, IntAct; PMID 21903422, 30833792]; ZBP1 [KEGG, Wang]

Intercellular roles and location: intracellular, intracellular intercellular related
SIGNOR pathways: EBV infection; Innate Immune Response; SARS-CoV CYTOKINE STORM